Spermidine biosynthesis in Datura stramonium (Jimsonweed) (Common thornapple)

Class: Amine and polyamine biosynthesis

Sub-pathway: spermidine from putrescine
Step 1 of 1: Spermidine synthase 1, UniProt Q96556, EC 2.5.1.16
  S-adenosyl 3-(methylsulfanyl)propylamine + putrescine = S-methyl-5'-thioadenosine + spermidine + H(+) [RHEA:12721]
Step 1 of 1: Spermidine synthase 2, UniProt Q96557, EC 2.5.1.16
  S-adenosyl 3-(methylsulfanyl)propylamine + putrescine = S-methyl-5'-thioadenosine + spermidine + H(+) [RHEA:12721]
